Receptor: Nrxn2
Organism: Rattus norvegicus
Protein name: Neurexin-2

Ligands in cell-cell communication lists:
1. Adgrl1 (Adhesion G protein-coupled receptor L1): listed by ConnectomeDB2025; PMID 22262843
2. Cbln1 (Cerebellin-1): listed by ConnectomeDB2025; inferred from the human pair; PMID 36395107
3. Clstn3 (Calsyntenin-3): listed by ConnectomeDB2025; inferred from the human pair; PMID 32434929
4. Dag1: listed by ConnectomeDB2025; PMID 11470830
5. Lrrtm1 (Leucine-rich repeat transmembrane neuronal protein 1): listed by ConnectomeDB2025; PMID 20519524
6. Lrrtm2 (Leucine-rich repeat transmembrane neuronal protein 2): listed by ConnectomeDB2025; PMID 20519524, 21424692
7. Nlgn1 (Neuroligin-1): listed by ConnectomeDB2025; PMID 7736595, 8576240
8. Nlgn2 (Neuroligin-2): listed by ConnectomeDB2025; PMID 21424692, 8576240
9. Nlgn3 (Neuroligin-3): listed by ConnectomeDB2025; PMID 8576240
10. Nxph1 (Neurexophilin-1): listed by ConnectomeDB2025; PMID 31566781, 9856994
11. Nxph3 (Neurexophilin-3): listed by ConnectomeDB2025; PMID 31566781, 9856994